PRPF40A: innate immunity interactions
Curated in InnateDB. Organism: Homo sapiens.

- EED interacts with PRPF40A (physical association). anti bait coimmunoprecipitation, epithelial cell, prostate gland, PMID 24457600; affinity chromatography technology, PMID 24457600